Reaction: UDP-2,3-bis(3-hydroxytetradecanoyl)glucosediamine (MNXM147617) + acyl carrier protein = UDP-3-N-(3-hydroxytetradecanoyl)-glucose-2,3-diamine (MNXM148534) + (3R)-3-Hydroxytetradecanoyl-[acyl-carrier protein] (MNXM728567)
Not balanced or not checked.

The same reaction in each source database:
- BiGG: Acyl carrier protein + H+ + UDP-2,3-bis(3-hydroxytetradecanoyl)glucosediamine = (R)-3-Hydroxytetradecanoyl-[acyl-carrier protein] + UDP-3-N-(3-hydroxytetradecanoyl)-glucose-2,3-diamine

Names: UDP-3-N-(3-hydroxymyristoyl)glucosediamine 2-N-acyltransferase

Source identifiers: BiGG U23GAATN
MetaNetX MNXR105008
